Ortholog: chorismate mutase
KEGG ortholog K04093
Symbol: pheA1
EC: 5.4.99.5

[Reactions catalysed]
  Chorismate <=> Prephenate (R01715)

[Pathways]
  Phenylalanine, tyrosine and tryptophan biosynthesis (map00400)
  Metabolic pathways (map01100)
  Biosynthesis of secondary metabolites (map01110)
  Biosynthesis of amino acids (map01230)

[Modules]
  Phenylalanine biosynthesis, chorismate => phenylpyruvate => phenylalanine (M00024)
  Tyrosine biosynthesis, chorismate => HPP => tyrosine (M00025)

[Functional classification]
  Enzymes > 5. Isomerases > 5.4  Intramolecular transferases > 5.4.99  Transferring other groups > 5.4.99.5  chorismate mutase

[Genes in model organisms]
  Mycobacterium tuberculosis H37Rv: Rv0948c, *MtCM
  Pseudomonas aeruginosa PAO1: PA5184

[Cross-references]
  COG: COG1605
  GO: 0004106

[References]
  Calhoun DH et al. The emerging periplasm-localized subclass of AroQ chorismate mutases, exemplified by those from Salmonella typhimurium and Pseudomonas aeruginosa. Genome Biol 2:RESEARCH0030 (2001) PMID:11532214
